Signaling pathway regulation of ΔNp63
Pathway Regulation of p63, a Director of Epithelial Cell Fate. Kathryn Yoh, et al. Front Endocrinol (Lausanne). 2015;6:51. PMC4412127, F1

Signaling pathway regulation of ΔNp63. Signaling pathways reported to regulate ΔNp63 levels are indicated. The thick, blue arrow indicates autoregulation. *Note that the Hedgehog and NF-κB pathways repress ΔNp63 levels while simultaneously activating expression from the TAp63 promoter. See text for feedback regulation where p63 regulates multiple components of these pathways (not shown here).

Candidate Homo sapiens genes, from OCR of the figure and alias matching: SUFU, GSK3B, IRF3, IRF7, GLI3, FGFR2, CTNNB1, STAT3, EGFR
Candidate Mus musculus genes, from OCR of the figure and alias matching: Sufu, Irf3, Irf7, Gli3, Fgfr2, Ctnnb1, Stat3, Egfr
